Automatic matches of the figure's words to Homo sapiens gene names (unchecked): CPNE2, LDHA, CAPZB, YBX1, LRRK1, CAPZA2, PTPN12, CAPZA1, GRB2, GAB2, TUBA4A, SH3BP1, NCK1, NCK2, PTPN11, RASA1, BCR, PIK3CB, PIK3R1, DOK2, CBL, CRK, CSK, AVIL, RAPGEF1, ACTN1, ALDOA, PRDX1, CYFIP2, NEDD9, HSPD1, PHGDH, STAM2, MYO18A, GNG12, TEC, WASF2, RACK1, ABL1, HGS, ITSN2, NCKIPSD, PPP1CC, CD2AP, EPS15L1, PIK3R2, SHC1, CRKL, DOK1, NCKAP1L, YWHAE, YWHAB, ABI1, YWHAZ

Caption: (A) Overlay of our experimental results with phosphorylation site annotations obtained from the PhosphoSite database. Large nodes represent proteins; small nodes represent their phosphorylation sites. Phosphorylation sites detected in this study are denoted with a yellow circle. Detected interactions from our study are shown as the edges of the network; if available, interactions are linked to the phosphorylation sites which mediate the interaction (for some phospho-dependent interactions the specific site is unknown: “pY” nodes). The color of the phosphorylation sites denotes their functional annotation. Known upstream kinases are indicated (see legend key, RTK = receptor tyrosine kinase). Abi1, CD2AP, and CrkL were linked to the network based on additional literature-based evidences (dotted lines, ). This representation yields insights into the assembly of the identified core complexes. For example, we obtain detailed information on the phosphorylation-dependent assembly of the Grb2/Gab2/Shc1 complex. BCR-pY177 is crucial for the recruitment of this complex (), this site is phosphorylated by BCR-ABL1 itself, and it has been implicated in the regulation of growth and survival. The Grb2/Gab2/Shc1 core complex is stabilized through pair-wise interactions between all three components. (B) String database integration. A protein association network was obtained from the STRING database with an extended “multi names” query of all protein names in the adaptor complexome of panel A (). (C) High-level summary of network organization. Three adaptor complexes form the inner core of the network and three complexes are more peripheral. Implicated regulation of pErk, Pi3-kinase, and small GTPases is indicated. Regulation can be positive (+), negative (−), or mixed (Shc1). Literature information was used to annotate the more peripheral complexes: (1) the Stam2/Hrs complex, as well as ITSN2 and Eps15l, function in the endosomal/vacuolar protein sorting pathway (; ; ); (2) the complex formed by Cd2ap is involved in the regulation of the actin cytoskeleton (); and (3) the Abi1/Wasf2(Wave2) complex regulates actin assembly (; ; ).
Paper: The Proximal Signaling Network of the BCR-ABL1 Oncogene Shows a Modular Organization. Björn Titz, et al. Oncogene. ;29(44):5895-5910. PMC5308218, Figure 4
Pathway figure: Proximal Signaling Network of the BCR-ABL1 Oncogene Shows a Modular Organization
